Compliant_bifurcating_airway_0 (Physiome JSim model)

MODEL NUMBER: 0122 MODEL NAME: Compliant_bifurcating_airway SHORT DESCRIPTION: This model represents a bifurcating compliant airway that could be used as a building block for constructing a network of airways. You could use the model to simulate flow in rigid airway bifurcation. ************************************************************************************ C O M P L I A N T B I F U R C A T I N G A I R W A Y ************************************************************************************
************************************************************************************ SCHEMATIC: /---\ | c | \---/
Fcin Rc1 Pc1 Rc2 Fc1 Lc |------/\/\/\/\----o----/\/\/\/\--------CCCCC--------o Pc2 | | | --- Comc /---\ | --- vc | a | | fc2 | \---/ | ----- | --- Finlet Ra1 Pa1 Ra2 Fa1 La | - -------/\/\/\/\----o----/\/\/\/\--------CCCCC--------o Pa2 Pinlet | | | | | | | | --- Coma | --- Va | | | Fbin Rb1 Pb1 Rb2 Fb1 Lb |Fa2 |------/\/\/\/\----o----/\/\/\/\--------CCCCC--------o Pb2 ----- | --- --- Comb /---\ - --- Vb | b | Fb2 | \---/ ----- --- -
LEGEND:
|| || or ----- = Compliance CCCCC = Inductance || -----
o = Junction < or > = flow ----- = Ground --- - DETAILED DESCRIPTION: This model represents a bifurcating compliant airway that could be used as a building block for constructing a network of airway. The resistance offered by airway wall to the flow of air is represented by the resistor in the electrical circuit.The compliance of the airway is represented by the capacitor. All the three airway segment have separate compliances which are represented by three individual capacitors.
SHORTCOMINGS/GENERAL COMMENTS: - Specific inadequacies or next level steps
KEY WORDS: Airway, Compliant airway,Bifurcating airway, Weibel, Lung, Respiratory system, respiratory mechanics
REFERENCES: K. R. Lutchen and G. M. Saidel, "Estimation of mechanical parameters in multicompartment models applied to normal and obstructed lungs during tidal breathing," IEEE Trans. Biomed. Eng., vol. BME-33, no. 9, pp. 878-887, Sept. 1986.
Fung Y.C.; "Biomechanics" (Text Book)
REVISION HISTORY: Original Author : S Kabilan Date: 05/22/08 Revised by : BEJ Date: 10/19/09 Revision: 1) Update format of comments
This software was developed with support from NIH grant HL073598. Please cite this grant in any publication for which this software is used and send one reprint to the address given above.


Rules and equations
- Pinlet = Finlet * Ra1 + Pa1
- Pa1 = (Va - Va_0) / Com_a
- d(Fa1)/dt = (Pa1 - Pa2 - Fa1 * Ra2) / La
- Fa2 = Finlet - Fa1
- d(Va)/dt = Fa2
- Pb1 = (Vb - Vb_0) / Com_b
- d(Fb1)/dt = (Pb1 - Pb2 - Fb1 * Rb2) / Lb
- Fb2 = Fbin - Fb1
- d(Vb)/dt = Fb2
- Pc1 = (Vc - Vc_0) / Com_c
- 0 = Pa2 - (Fbin * Rb1 + Pb1)
- 0 = Fbin - (Fa1 - Fcin)
- 0 = Pa2 - Pc1 - Fcin * Rc1
- d(Fc1)/dt = (Pc1 - Pc2 - Fc1 * Rc2) / Lc
- Fc2 = Fcin - Fc1
- d(Vc)/dt = Fc2

Parameters
Rb1 = 0.045 mmHg*sec/ml; Fc1 = 0.5 ml/sec; Lc = 0.0054 mmHg*sec^2/ml; Lb = 0.0054 mmHg*sec^2/ml; La = 0.0054 mmHg*sec^2/ml; Pb2 = 0 mmHg; Ra2 = 0.045 mmHg*sec/ml; Vc_0 = 0 ml; Ra1 = 0.045 mmHg*sec/ml; Fb1 = 0.5 ml/sec; Vb_0 = 0 ml; Pa2 mmHg
Va_0 = 0 ml; Com_c = 2.53 ml/mmHg; Com_b = 2.53 ml/mmHg; Com_a = 2.53 ml/mmHg; Rc2 = 0.045 mmHg*sec/ml; Rc1 = 0.045 mmHg*sec/ml; Fa1 = 0.5 ml/sec; Finlet ml/sec; Fcin ml/sec; Vc ml; Pc2 = 0 mmHg; Vb ml
Va ml; Fbin ml/sec; Rb2 = 0.045 mmHg*sec/ml

Initial assignments
- Va = Va_0
- Vb = Vb_0
- Vc = Vc_0